Transcription factor: SOX10 (SRY-box transcription factor 10)
Species: Homo sapiens
Database: HTRIdb
Content: experimentally verified transcription factor binding to human genes, grouped by technique and paper

Chromatin Immunoprecipitation, PMID 18786246 (3):
PTN, SOD3, SOX10
